Candidate Homo sapiens genes, from OCR of the figure and alias matching: ATP8A2, PRKAR1A, PRKAR1B, PRKAR2A, PRKAR2B, PRKACA, PRKACB, PRKACG, GZMK, GRK1, GRK4, GRK5, GRK6, GRK7, GRK2, GRK3, EPHB2, MAPK1, MAPK3, SMPD1, H19, CAMP

Caption: β2-adrenergic receptor signaling. Upon activation by a β-agonist, β2AR undergoes conformational changes and recruits heterotrimeric G-protein. Gαs-subunit dissociates from βγ-subunits and activates adenylyl cyclase. Adenylyl cyclase generates cAMP from ATP which binds and activates PKA. PKA further activates other signaling pathways inducing bronchodilation. Once activated, G protein-coupled receptor kinases are recruited to phosphorylate the receptor. Consequently, β-arrestin binds to the receptor initiating receptor internalization and activation of signaling such as ERK mitogen-activated protein kinase. Agonist-induced internalization and degradation of the receptor leads to desensitization causing tachyphylaxis
Paper: Biased Agonism and Allosteric Modulation: Emerging Strategies for Developing New Class of β-Agonists for Obstructive Airway Diseases. Sushrut D. Shah, et al. Am J Respir Cell Mol Biol. 2025 Oct;73(4). PMC12499927, F1
Pathway figure: B2-adrenergic receptor signaling
